A compound

[Properties]
Formula: C8H12O2
Exact mass: 140.0837
Mol weight: 140.18

[Reactions]
this compound + NAD+ <=> 3-Ethylcatechol + NADH + H+ (R05313, EC 1.3.1.66)
Ethylbenzene + Oxygen + NADH + H+ <=> this compound + NAD+ (R05440, EC 1.14.12.-)

[Pathways]
Ethylbenzene degradation (map00642)
Metabolic pathways (map01100)
Microbial metabolism in diverse environments (map01120)
Degradation of aromatic compounds (map01220)

The compound described above: cis-1,2-Dihydro-3-ethylcatechol
KEGG compound C06727
Also called: cis-2,3-Dihydroxy-2,3-dihydroethylbenzene; cis-3-Ethyl-cyclohexa-3,5-diene-1,2-diol

[Cross-references]
CAS: 66008-19-3
PubChem: 8949
ChEBI: 16843
NIKKAJI: J1.327.215H
